A KEGG ortholog group

Pathways
* Toll-like receptor signaling pathway (map04620)
* NOD-like receptor signaling pathway (map04621)
* RIG-I-like receptor signaling pathway (map04622)
* Cytosolic DNA-sensing pathway (map04623)
* Alcoholic liver disease (map04936)
* Shigellosis (map05131)
* Pertussis (map05133)
* Yersinia infection (map05135)
* Hepatitis C (map05160)
* Hepatitis B (map05161)
* Measles (map05162)
* Human cytomegalovirus infection (map05163)
* Influenza A (map05164)
* Human papillomavirus infection (map05165)
* Kaposi sarcoma-associated herpesvirus infection (map05167)
* Herpes simplex virus 1 infection (map05168)
* Epstein-Barr virus infection (map05169)
* Human immunodeficiency virus 1 infection (map05170)
* Coronavirus disease - COVID-19 (map05171)
* Viral carcinogenesis (map05203)
* Lipid and atherosclerosis (map05417)

Diseases
* Infection-induced acute encephalopathy (H02536)

Functional classification
* KEGG Orthology (KO) > Brite Hierarchies > Protein families: genetic information processing > Transcription factors
* KEGG Orthology (KO) > Brite Hierarchies > Protein families: genetic information processing > Membrane trafficking
* Transcription factors > Eukaryotic type > Helix-turn-helix > Tryptophan clusters interferon-regulating factors
* Membrane trafficking > Autophagy > Other autophagy associated proteins > TRIM-directed selective autophagy

Name of this ortholog: interferon regulatory factor 3
KEGG ortholog K05411
Symbol: IRF3

Genes in model organisms
* Homo sapiens (human): IRF3
* Mus musculus (house mouse): Irf3
* Rattus norvegicus (rat): Irf3
* Danio rerio (zebrafish): irf3

References
* Au WC et al. Identification of a member of the interferon regulatory factor family that binds to the interferon-stimulated response element and activates expression of interferon-induced genes. Proc Natl Acad Sci U S A 92:11657-61 (1995) PMID:8524823
